hsa-miR-32-5p
Homo sapiens, miRTarBase

Content: experimentally tested microRNA to target interactions; genes are those of the organism named

Repressed targets with strong evidence (20):
- REV3L (REV3 like, DNA directed polymerase zeta catalytic subunit): Luciferase reporter assay; PMID 22349819
- SMAD3 (SMAD family member 3): Luciferase reporter assay, qRT-PCR, Western blotting (site UGAGGCCCAGUGCAUAUGCAAUG); PMID 33758603
- PTEN (phosphatase and tensin homolog): Luciferase reporter assay, QRTPCR, Western blot; qRT-PCR, Western blot; Luciferase reporter assay, Western blot; PMID 23617834, 23524257, 28319142
- PRMT5 (protein arginine methyltransferase 5): Western blot; PMID 18694959
- TWIST1 (twist family bHLH transcription factor 1): Luciferase reporter assay (site UGCAAUA, UAGCGUA); PMID 27042117
- FBXW7 (F-box and WD repeat domain containing 7): Luciferase reporter assay, qRT-PCR, Western blot (site UCUAAAUCAAACCAGGUGCAAUU, UCUAAAUCAAACCAGCACGUUAU); PMID 28149200
- AIDA (axin interactor, dorsalization associated): Luciferase reporter assay, Western blotting, qRT-PCR (site ACUUUUCUAUUAAUUGUGCAAUU); PMID 36184552
- AURKA (aurora kinase A): Luciferase reporter assay, qRT-PCR, Western blot (site UGUGCAAU); PMID 26036635
- BTG2 (BTG anti-proliferation factor 2): Luciferase reporter assay, qRT-PCR, Western blot; PMID 26394836
- MDM2 (MDM2 proto-oncogene): Luciferase reporter assay, qRT-PCR, Western blot (site AAAACTTTAAAAGAAGTGCAATT, GGCTGGAGTACAGTGGTGCAATC); PMID 22431589
- RGS17 (regulator of G protein signaling 17): Western blot (site UGUGUCAAUA); PMID 26185539
- PHLPP2 (PH domain and leucine rich repeat protein phosphatase 2): Luciferase reporter assay, Western blot (site GUCGCUCAGGCUGGAGUGCAAUG); PMID 26276160
- TRAF3 (TNF receptor associated factor 3): Luciferase reporter assay (site UUCUAAAAUUCAAGAGUGCAAUU, UUCUAAAAUUCAAGAGUGCUUUA); PMID 22709905
- SLC45A3 (solute carrier family 45 member 3): Immunohistochemistry, In situ hybridization, Luciferase reporter assay, qRT-PCR, Western blot; PMID 22521588
- BCL2L11 (BCL2 like 11): Luciferase reporter assay, qRT-PCR; qRT-PCR, Western blot; PMID 18676839, 21816906
- TSC1 (TSC complex subunit 1): Luciferase reporter assay, qRT-PCR, Western blot (site CGTCCTTTGAACCTGTGCAATA); PMID 22431589
- KLF2 (KLF transcription factor 2): Luciferase reporter assay, Western blotting; PMID 31497207
- KAT2B (lysine acetyltransferase 2B): Western blot, Luciferase reporter assay; PMID 18728182
- SMG1 (SMG1 nonsense mediated mRNA decay associated PI3K related kinase): HITS-CLIP, luciferasereporterassay, westernblotting, qrt-pcr (site AAUAUUAGACUUGAUGUGCAAUC); PMID 32565999
- KLF4 (KLF transcription factor 4): Luciferase reporter assay, qRT-PCR, Western blot (site 5'ACTGTGGTTTCAGATGTGCAATA3', 5'ACTGTGGTTTCAGATCACGTTAA3'); Immunohistochemistry, Immunoprecipitaion, Luciferase reporter assay, qRT-PCR, Western blot (site UUgAAUUGUGUAUUGAUGCAAUa, cuguggUUUCAGAUGUGCAAUa); PMID 26471298, 27871067

Weak evidence from CLASH, PMID 23622248 (3):
IKZF4, PRCP, RPLP1

Weak evidence from HITS-CLIP, PMID 19536157 (6):
- MED7 (mediator complex subunit 7)
- G2E3 (G2/M-phase specific E3 ubiquitin protein ligase)
- SHE (Src homology 2 domain containing E)
- MUC21 (mucin 21, cell surface associated)
- MRPS16 (mitochondrial ribosomal protein S16)
- OSMR (oncostatin M receptor)

Weak evidence from HITS-CLIP, PMID 22473208 (166):
PER2 CDC6 RNF4 RPRD2 ICAM1 CD2AP C2orf69 FAM91A1 GAN CPEB3 DYNLT3 DUSP10 IKZF2 ZNF224 DNAJC30 TENT5A NRAS PRRC2B TOB1 C6orf62 FKBP14 COG3 TECPR2 SNN TMEM184B
TACC1 FZD6 KLHL18 SMAD6 ZNF98 NSF SMAD7 MCL1 SGK3 SLC25A16 XPR1 QSER1 BRMS1L RAD21 C21orf91 ATP2B4 KLHL15 DSTYK PIK3AP1 KIFBP TESK1 TNPO1 KLHDC10 MFN1 FNDC3B
SRPRA FAR1 DBT ANP32E PTGER4 SLC7A1 MYO1D GAA IFT22 SLC25A36 GRAMD2B FCHO2 ATP7A G3BP2 TRAM2 KATNIP RNF103 LAMP2 CCDC186 DAB2IP RAB8B ZNF430 OTUD3 ZNF721 UBXN4
EDRF1 NPTN EARS2 ATP2A2 CD69 SLC10A7 FXR1 CPTP MAN2A1 GXYLT1 BMPR2 EPM2AIP1 PSME3 PHTF2 RP2 MYLIP GOLGA4 PAFAH1B1 CNIH1 ANKIB1 JOSD1 REXO1 RBL2 DUSP5 CREB3L2
DENND4B MBD2 ZNF492 DUS2 KIF1B MIA3 VMA21 PBLD POFUT3 PTPRJ NIBAN1 PSMD5 DNAJC27 RRN3 MRPL19 ARFGEF2 SERTAD3 EID2B SELENOT PITPNA HECTD1 NEMP1 VDAC2 CIC NFATC2IP
KLHL14 PEAK1 SGPP1 GLYR1 SPOCK2 BLTP1 FAM135A XRN1 CPEB2 KIF5B CDK16 PPP1R3D WRNIP1 NECAP1 VPS54 TOB2 GIT2 MTMR1 SLC9A1 MEF2D SNX10 C11orf24 SOX4 ZNF17 MPP1
MAST3 SCAF11 EVI5 IBTK RAB7B CASD1 SH3PXD2A GRAMD1B MRS2 ACAA1 ADAM10 NOL4L PCMTD1 TENT4B SETD5 SERTAD2

Weak evidence from HITS-CLIP, PMID 23313552 (8):
AGMAT, LAX1, NARF, ZNF267, PLXNA3, DAND5, PNO1, MCF2L2

Weak evidence from HITS-CLIP, PMID 23706177 (3):
EIF4EBP1 PRXL2C RBM28

Weak evidence from HITS-CLIP, PMID 23824327 (13):
ALG14, CCDC171, ENTHD1, ESRP1, FASLG, FKBP9, ORAI2, OTUD7B, PELP1, POLQ, RBM27, SH2B3, YIPF4

Weak evidence from HITS-CLIP, PMID 27418678 (2):
TRMT2B, ACTC1

Weak evidence from HITS-CLIP, PMID 28735896 (1):
- UQCRFS1 (ubiquinol-cytochrome c reductase, Rieske iron-sulfur polypeptide 1)

Weak evidence from PAR-CLIP, HITS-CLIP, PMID 21572407 (1):
LONRF3

Weak evidence from PAR-CLIP, PMID 20371350 (14):
ATOX1, BAK1, BMAL2, C5orf24, FMN1, GNAQ, HOXA13, NF2, RNF44, SRFBP1, TEF, TLR3, TMEM41A, ZNF277

Weak evidence from PAR-CLIP, PMID 21572407 (55):
- AEN (apoptosis enhancing nuclease)
- AGBL5 (AGBL carboxypeptidase 5)
- AKAP10 (A-kinase anchoring protein 10)
- AP5Z1 (adaptor related protein complex 5 subunit zeta 1)
- ARF1 (ARF GTPase 1)
- BLTP3A (bridge-like lipid transfer protein family member 3A)
- BMPR1A (bone morphogenetic protein receptor type 1A)
- CDK5R1 (cyclin dependent kinase 5 regulatory subunit 1)
- CIDEC (cell death inducing DFFA like effector c)
- CLN8 (CLN8 transmembrane ER and ERGIC protein)
- CLTA (clathrin light chain A)
- CNNM4 (cyclin and CBS domain divalent metal cation transport mediator 4)
- ELOA (elongin A)
- FNIP1 (folliculin interacting protein 1)
- GATA6 (GATA binding protein 6)
- GEMIN2 (gem nuclear organelle associated protein 2)
- GTF2E1 (general transcription factor IIE subunit 1)
- HMGA2 (high mobility group AT-hook 2)
- HOXC8 (homeobox C8)
- KIAA1958 (KIAA1958)
- KLHL27 (kelch like family member 27)
- LETM1 (leucine zipper and EF-hand containing transmembrane protein 1)
- MAP2K4 (mitogen-activated protein kinase kinase 4)
- MED29 (mediator complex subunit 29)
- MRO (maestro)
- MYZAP (myocardial zonula adherens protein)
- NFYB (nuclear transcription factor Y subunit beta)
- NPY4R (neuropeptide Y receptor Y4)
- NUCKS1 (nuclear casein kinase and cyclin dependent kinase substrate 1)
- PAIP1 (poly(A) binding protein interacting protein 1)
- PAX9 (paired box 9)
- PDZD8 (PDZ domain containing 8)
- PGAM4 (phosphoglycerate mutase family member 4)
- PMEPA1 (prostate transmembrane protein, androgen induced 1)
- PPP1R37 (protein phosphatase 1 regulatory subunit 37)
- PRRG4 (proline rich and Gla domain 4)
- PTGR3 (prostaglandin reductase 3)
- RAB3D (RAB3D, member RAS oncogene family)
- REL (REL proto-oncogene, NF-kB subunit)
- SESN3 (sestrin 3)
- SMARCA5 (SNF2 related chromatin remodeling ATPase 5)
- SMU1 (SMU1 DNA replication regulator and spliceosomal factor)
- SPCS3 (signal peptidase complex subunit 3)
- SZRD1 (SUZ RNA binding domain containing 1)
- TBC1D8 (TBC1 domain family member 8)
- TOR4A (torsin family 4 member A)
- UCK2 (uridine-cytidine kinase 2)
- USP28 (ubiquitin specific peptidase 28)
- WDR81 (WD repeat domain 81)
- ZFYVE21 (zinc finger FYVE-type containing 21)
- ZNF417 (zinc finger protein 417)
- ZNF460 (zinc finger protein 460)
- ZNF598 (zinc finger protein 598, E3 ubiquitin ligase)
- ZNF695 (zinc finger protein 695)
- ZNF75A (zinc finger protein 75A)

Weak evidence from PAR-CLIP, PMID 22012620 (11):
CCSER2, EIF4EBP2, GALNT7, GULP1, LCOR, PTAR1, SLC39A14, SOX11, WASL, ZNF24, ZNF772

Weak evidence from PAR-CLIP, PMID 22100165 (2):
- PPIC (peptidylprolyl isomerase C)
- FKBP1A (FKBP prolyl isomerase 1A)

Weak evidence from PAR-CLIP, PMID 23446348 (28):
- MOAP1 (modulator of apoptosis 1)
- DDX3X (DEAD-box helicase 3 X-linked)
- RPL9 (ribosomal protein L9)
- XKR7 (XK related 7)
- GOLGA8IP (golgin A8 family member I, pseudogene)
- C1orf35 (chromosome 1 open reading frame 35)
- RSBN1 (round spermatid basic protein 1)
- INCENP (inner centromere protein)
- ZFP62 (ZFP62 zinc finger protein)
- GID4 (GID complex subunit 4 homolog)
- CTDSPL (CTD small phosphatase like)
- GTF2A1 (general transcription factor IIA subunit 1)
- BMP8A (bone morphogenetic protein 8a)
- ASGR2 (asialoglycoprotein receptor 2)
- TPPP (tubulin polymerization promoting protein)
- GOLGA8J (golgin A8 family member J)
- ZIC5 (Zic family zinc finger 5)
- ARID1B (AT-rich interaction domain 1B)
- ZNF134 (zinc finger protein 134)
- PURG (purine rich element binding protein G)
- PAWR (pro-apoptotic WT1 regulator)
- ZNF354B (zinc finger protein 354B)
- DDIT4 (DNA damage inducible transcript 4)
- COX20 (cytochrome c oxidase assembly factor COX20)
- IRGQ (immunity related GTPase Q)
- CNOT2 (CCR4-NOT transcription complex subunit 2)
- ZNF264 (zinc finger protein 264)
- MAP1B (microtubule associated protein 1B)

Weak evidence from PAR-CLIP, PMID 23592263 (28):
ATF7IP, BAZ2B, CASKIN1, CDC5L, CNOT4, CYP2C19, DDI2, EIF1, GM2A, H3-5, IL6ST, KIAA1586, MKNK2, MRPS21, NLRP9, OPA3, PARD6B, POFUT4, SLC33A1, SNRPD1, TAF8, TMEM239, TNFRSF13C, TOR1B, TWF1,
ZBTB8B, ZC3HAV1L, ZNRF3

Weak evidence from PAR-CLIP, PMID 24398324 (2):
- SLC12A5 (solute carrier family 12 member 5)
- ZDHHC21 (zDHHC palmitoyltransferase 21)

Weak evidence from PAR-CLIP, PMID 26701625 (28):
CCNB1 RBPJ HP1BP3 CD226 GUF1 ZNF850 AMD1 F11R ARPIN-AP3S2 MTMR10 BPTF TIRAP ITGB8 TSPAN31 CHST1 C17orf75 CAPZB CD180 NUGGC CYTH2 SUPT7L PRPS1 KCNC4 AP3S2 LILRA2
RAD51 PIK3CD ZNF317

Weak evidence from PAR-CLIP, PMID 27292025 (42):
- TXNDC15 (thioredoxin domain containing 15)
- TMEM33 (transmembrane protein 33)
- PKNOX1 (PBX/knotted 1 homeobox 1)
- ZNF157 (zinc finger protein 157)
- RANBP6 (RAN binding protein 6)
- C1GALT1C1 (C1GALT1 specific chaperone 1)
- PGPEP1 (pyroglutamyl-peptidase I)
- STAT2 (signal transducer and activator of transcription 2)
- VHLL (VHL like)
- PCBD2 (pterin-4 alpha-carbinolamine dehydratase 2)
- B4GALT7 (beta-1,4-galactosyltransferase 7)
- TMEM44 (transmembrane protein 44)
- GGCX (gamma-glutamyl carboxylase)
- RBMS2 (RNA binding motif single stranded interacting protein 2)
- UGDH (UDP-glucose 6-dehydrogenase)
- NCAPG2 (non-SMC condensin II complex subunit G2)
- EIF5A2 (eukaryotic translation initiation factor 5A2)
- ZBTB34 (zinc finger and BTB domain containing 34)
- GCNT3 (glucosaminyl (N-acetyl) transferase 3, mucin type)
- RPL24 (ribosomal protein L24)
- NKAP (NFKB activating protein)
- CARD6 (caspase recruitment domain family member 6)
- CYRIA (CYFIP related Rac1 interactor A)
- FLCN (folliculin)
- TATDN3 (TatD DNase domain containing 3)
- DENND2C (DENN domain containing 2C)
- RPL23 (ribosomal protein L23)
- OR2A4 (olfactory receptor family 2 subfamily A member 4)
- CAD (carbamoyl-phosphate synthetase 2, aspartate transcarbamylase, and dihydroorotase)
- RLIM (ring finger protein, LIM domain interacting)
- SPATS2L (spermatogenesis associated serine rich 2 like)
- DYNC1LI2 (dynein cytoplasmic 1 light intermediate chain 2)
- TANK (TRAF family member associated NFKB activator)
- ZNF383 (zinc finger protein 383)
- ZDHHC24 (zDHHC palmitoyltransferase 24)
- IFITM1 (interferon induced transmembrane protein 1)
- SASH1 (SAM and SH3 domain containing 1)
- ARGFX (arginine-fifty homeobox)
- APOBEC3F (apolipoprotein B mRNA editing enzyme catalytic subunit 3F)
- FBXW2 (F-box and WD repeat domain containing 2)
- CYP20A1 (cytochrome P450 family 20 subfamily A member 1)
- ZNF607 (zinc finger protein 607)

Weak evidence from Sequencing, PAR-CLIP, PMID 20371350 (24):
- ABCF2 (ATP binding cassette subfamily F member 2)
- BCAT1 (branched chain amino acid transaminase 1)
- BCL11B (BCL11 transcription factor B)
- DNAJB9 (DnaJ heat shock protein family (Hsp40) member B9)
- ERGIC2 (ERGIC and golgi 2)
- FGF2 (fibroblast growth factor 2)
- FOXN2 (forkhead box N2)
- GOLGA8A (golgin A8 family member A)
- GOLGA8B (golgin A8 family member B)
- GPBP1L1 (GC-rich promoter binding protein 1 like 1)
- H3-3B (H3.3 histone B)
- HIVEP1 (HIVEP zinc finger 1)
- ITPR1 (inositol 1,4,5-trisphosphate receptor type 1)
- ITPRID2 (ITPR interacting domain containing 2)
- LHFPL2 (LHFPL tetraspan subfamily member 2)
- MCOLN2 (mucolipin TRP cation channel 2)
- MFF (mitochondrial fission factor)
- PLEKHA1 (pleckstrin homology domain containing A1)
- RBFOX2 (RNA binding fox-1 homolog 2)
- SLC25A32 (solute carrier family 25 member 32)
- TENT4A (terminal nucleotidyltransferase 4A)
- TMF1 (TATA element modulatory factor 1)
- TRIM36 (tripartite motif containing 36)
- ZFC3H1 (zinc finger C3H1-type containing)

Weak evidence from Sequencing, PMID 20371350 (111):
OTULIN NHSL1 BICD2 NEO1 PUS7 CDC27 MIS12 SYBU ZDHHC5 UBE2W CNEP1R1 PPCS DST PIP5K1C YWHAH RNF141 PTGES2 MFHAS1 ATXN1 NR3C1 SAMD8 DNAJB12 ITM2B ARGLU1 SIK1
MPP7 MED19 E2F3 TRIO UBE2Q2 SETD7 BCL11A KMT5B STYX VCPKMT SLC37A3 HMGCR USP45 CFAP263 SLC39A6 CCT6A SPATA2 BTBD2 APPL1 UBE2Z SYNJ1 ERBIN GATAD2B HAT1 CREB5
NUP43 PCTP MYO5A GFPT2 TXLNA MYCBP SLX4 ARRDC4 GRAMD4 ZSCAN12 HYCC2 USP21 PRPF40A DOCK9 SBNO2 KLHL42 TEX2 PAXIP1 FBXO28 ANO8 RHPN2 INSIG1 UGP2 OSBPL8 NEFL
GOLGA3 MORC3 ITGA6 SLC7A11 LIN54 EXOC5 BCAT2 ITGAV TULP4 MIER3 ZHX1 CPEB4 ZNF594 SHCBP1 AGTPBP1 NUS1 NUFIP2 CEP20 SPRYD4 MTF1 CRKL MRPL17 ZNF398 EDEM1 ATOSA
PPP1R12C ASAP1 DSC3 ZXDA CCNE2 RPE65 TNRC6B UVRAG LIN7C VPS4B HBS1L
